Curated chemical-gene interactions, Comparative Toxicogenomics Database
Organism: Homo sapiens

Interactions in context:
- the compound binds to and results in increased activity of CHRNB4 protein (PMID 11561092)

Compound: 4-((2-(1-methyl-2-pyrrolidinyl)ethyl)thio)phenol hydrochloride (MeSH C119207)
